Curated chemical-gene interactions, Comparative Toxicogenomics Database (part 10 of 18)
Organism: Homo sapiens

- [AHR gene mutant form affects the susceptibility to the compound] which results in increased expression of ANKRD34C-AS1 (PMID 38036013)
- [AHR gene mutant form affects the susceptibility to the compound] which results in increased expression of CALHM3 mRNA (PMID 38036013)
- [AHR gene mutant form affects the susceptibility to the compound] which results in increased expression of CCN4 mRNA (PMID 38036013)
- [AHR gene mutant form affects the susceptibility to the compound] which results in increased expression of DYRK3-AS1 (PMID 38036013)
- [AHR gene mutant form affects the susceptibility to the compound] which results in increased expression of HAS2 mRNA (PMID 38036013)
- [AHR gene mutant form affects the susceptibility to the compound] which results in increased expression of HOTAIR (PMID 38036013)
- [AHR gene mutant form affects the susceptibility to the compound] which results in increased expression of HUS1B mRNA (PMID 38036013)
- [AHR gene mutant form affects the susceptibility to the compound] which results in increased expression of LCN8 mRNA (PMID 38036013)
- [AHR gene mutant form affects the susceptibility to the compound] which results in increased expression of LINC02735 (PMID 38036013)
- [AHR gene mutant form affects the susceptibility to the compound] which results in increased expression of LINC03098 (PMID 38036013)
- [AHR gene mutant form affects the susceptibility to the compound] which results in increased expression of MAGOH-DT (PMID 38036013)
- [AHR gene mutant form affects the susceptibility to the compound] which results in increased expression of PDE1A mRNA (PMID 38036013)
- [AHR gene mutant form affects the susceptibility to the compound] which results in increased expression of PKIA-AS1 (PMID 38036013)
- [AHR gene mutant form affects the susceptibility to the compound] which results in increased expression of RBP7 mRNA (PMID 38036013)
- [AHR gene mutant form affects the susceptibility to the compound] which results in increased expression of SIX3-AS1 (PMID 38036013)
- [AHR gene mutant form affects the susceptibility to the compound] which results in increased expression of TMEM154 mRNA (PMID 38036013)
- [AHR gene mutant form affects the susceptibility to the compound] which results in increased expression of WNT5B mRNA (PMID 38036013)
- [AHR gene mutant form affects the susceptibility to the compound] which results in increased expression of ZFP92 mRNA (PMID 38036013)
- [AHR gene mutant form binds to ARNT protein] which results in decreased susceptibility to the compound (PMID 24486526)
- AHR gene mutant form inhibits the reaction [the compound results in increased expression of CYP1A1 protein] (PMID 24486526)
- AHR mutant form inhibits the reaction [[the compound co-treated with TNFSF10 protein] results in increased cleavage of CASP8 protein] (PMID 22951985)
- AHR mutant form inhibits the reaction [the compound promotes the reaction [FASLG protein results in increased cleavage of CASP8 protein]] (PMID 22951985)
- AHR mutant form inhibits the reaction [the compound results in increased activity of [FASLG protein binds to FASLG protein]] (PMID 22951985)
- AHR mutant form inhibits the reaction [the compound results in increased activity of TNFSF10 protein] (PMID 22951985)
- AHR mutant form inhibits the reaction [the compound results in increased expression of CGB3 mRNA] (PMID 24361490)
- AHR mutant form inhibits the reaction [the compound results in increased expression of CXCL8] (PMID 21316925)
- AHR mutant form inhibits the reaction [the compound results in increased expression of CYP1A1 mRNA] (PMID 24361490)
- AHR mutant form inhibits the reaction [the compound results in increased expression of CYP1B1] (PMID 21452393)
- AHR mutant form inhibits the reaction [the compound results in increased expression of ERVFRD-1 mRNA] (PMID 24361490)
- AHR mutant form inhibits the reaction [the compound results in increased expression of FCAR mRNA] (PMID 21911031)
- AHR mutant form inhibits the reaction [the compound results in increased expression of MUC5AC mRNA] (PMID 20709182)
- AHR protein affects the reaction [the compound promotes the reaction [STAT3 protein binds to SOCS3 protein]] (PMID 31748929)
- AHR protein affects the reaction [the compound results in increased expression of ASB2 mRNA] (PMID 20064835)
- AHR protein affects the reaction [the compound results in increased expression of CDKN2A mRNA] (PMID 35182551)
- AHR protein affects the reaction [the compound results in increased expression of CXCR5 mRNA] (PMID 20064835)
- AHR protein affects the reaction [the compound results in increased expression of CYP1A1 mRNA] (PMID 31830554)
- AHR protein affects the reaction [the compound results in increased expression of CYP1A2 mRNA] (PMID 31830554)
- AHR protein affects the reaction [the compound results in increased expression of CYP1B1 mRNA] (PMID 31830554)
- AHR protein affects the reaction [the compound results in increased expression of EREG mRNA] (PMID 20064835)
- AHR protein affects the reaction [the compound results in increased expression of FUCA1 mRNA] (PMID 20064835)
- AHR protein affects the reaction [the compound results in increased expression of GPR68 mRNA] (PMID 20064835)
- AHR protein affects the reaction [the compound results in increased expression of LINC00673 mRNA] (PMID 31778776)
- AHR protein affects the reaction [the compound results in increased expression of RASAL1 mRNA] (PMID 20064835)
- AHR protein affects the reaction [the compound results in increased expression of SEMA6B mRNA] (PMID 20064835)
- AHR protein affects the reaction [the compound results in increased expression of SLC16A6 mRNA] (PMID 20064835)
- AHR protein affects the reaction [the compound results in increased expression of SOCS3 protein] (PMID 31748929)
- AHR protein affects the reaction [the compound results in increased secretion of IL6 protein] (PMID 31748929)
- AHR protein affects the reaction [[[sodium arsenite results in increased abundance of Arsenic] which co-treated with the compound] results in increased expression of SUV39H1 protein] (PMID 32062438)
- AHR protein affects the susceptibility to the compound (PMID 31748929)
- [AHR protein affects the susceptibility to the compound] which affects the phosphorylation of and affects the localization of STAT3 protein (PMID 31748929)
- AHR protein binds to and results in increased metabolism of the compound (PMID 10593590)
- AHR protein promotes the reaction [the compound results in increased expression of CYP1A1 mRNA] (PMID 11768231, 28351761, 38036013)
- AHR protein promotes the reaction [the compound results in increased expression of CYP1B1 mRNA] (PMID 38036013)
- AHR protein promotes the reaction [the compound results in increased expression of IL24 mRNA] (PMID 28351761)
- AHR protein promotes the reaction [the compound results in increased expression of MUC5AC protein] (PMID 33421718)
- AHR protein promotes the reaction [the compound results in increased phosphorylation of MAPK1 protein] (PMID 33421718)
- AHR protein promotes the reaction [the compound results in increased phosphorylation of MAPK3 protein] (PMID 33421718)
- AHR protein results in increased susceptibility to the compound (PMID 22951985, 8608954)
- AHR results in increased susceptibility to the compound (PMID 20570779)
- AHRR inhibits the reaction [the compound results in increased activity of AHR protein] (PMID 21256203)
- alpha-naphthoflavone inhibits the reaction [AHR protein binds to and results in increased metabolism of the compound] (PMID 10593590)
- alpha-naphthoflavone inhibits the reaction [[the compound binds to and results in increased activity of AHR protein] which results in increased expression of CYP1A1 mRNA] (PMID 12799773)
- alyssin inhibits the reaction [the compound affects the localization of AHR protein] (PMID 19202560)
- AR protein promotes the reaction [the compound results in decreased expression of AHR mRNA] (PMID 15041469)
- [benz(a)anthracene co-treated with the compound co-treated with 1,2,5,6-dibenzanthracene co-treated with pyrene] results in increased activity of AHR protein (PMID 17665671)
- [benz(a)anthracene co-treated with the compound co-treated with benzo(j)fluoranthene co-treated with benzo(k)fluoranthene co-treated with chrysene co-treated with fluoranthene co-treated with pyrene] promotes the reaction [indeno(1,2,3-cd)pyrene results in increased activity of AHR protein] (PMID 17665671)
- [benz(a)anthracene co-treated with the compound co-treated with benzo(j)fluoranthene co-treated with benzo(k)fluoranthene co-treated with chrysene co-treated with indeno(1,2,3-cd)pyrene co-treated with fluoranthene] promotes the reaction [pyrene results in increased activity of AHR protein] (PMID 17665671)
- [benz(a)anthracene co-treated with the compound co-treated with benzo(j)fluoranthene co-treated with benzo(k)fluoranthene co-treated with chrysene co-treated with indeno(1,2,3-cd)pyrene co-treated with pyrene] promotes the reaction [fluoranthene results in increased activity of AHR protein] (PMID 17665671)
- [benz(a)anthracene co-treated with the compound co-treated with benzo(j)fluoranthene co-treated with benzo(k)fluoranthene co-treated with indeno(1,2,3-cd)pyrene co-treated with fluoranthene co-treated with pyrene] promotes the reaction [chrysene results in increased activity of AHR protein] (PMID 17665671)
- [benz(a)anthracene co-treated with the compound co-treated with benzo(j)fluoranthene co-treated with chrysene co-treated with indeno(1,2,3-cd)pyrene co-treated with fluoranthene co-treated with pyrene] promotes the reaction [benzo(k)fluoranthene results in increased activity of AHR protein] (PMID 17665671)
- [benz(a)anthracene co-treated with the compound co-treated with benzo(k)fluoranthene co-treated with chrysene co-treated with indeno(1,2,3-cd)pyrene co-treated with fluoranthene co-treated with pyrene] promotes the reaction [benzo(j)fluoranthene results in increased activity of AHR protein] (PMID 17665671)
- [benz(a)anthracene co-treated with benzo(j)fluoranthene co-treated with benzo(k)fluoranthene co-treated with chrysene co-treated with indeno(1,2,3-cd)pyrene co-treated with fluoranthene co-treated with pyrene] promotes the reaction [the compound results in increased activity of AHR protein] (PMID 17665671)
- the compound affects the reaction [AHR protein affects the expression of ICAM1 protein] (PMID 31748929)
- the compound affects the reaction [AHR protein affects the expression of NOS2 protein] (PMID 31748929)
- the compound affects the reaction [AHR protein affects the expression of PTGS2 protein] (PMID 31748929)
- the compound binds to and results in increased activity of AHR protein (PMID 11768231, 12566446, 12799773)
- [the compound binds to and results in increased activity of AHR protein] which results in increased expression of CYP1A1 mRNA (PMID 12799773)
- [the compound co-treated with benzo(j)fluoranthene co-treated with benzo(k)fluoranthene co-treated with chrysene co-treated with indeno(1,2,3-cd)pyrene co-treated with fluoranthene co-treated with pyrene] promotes the reaction [benz(a)anthracene results in increased activity of AHR protein] (PMID 17665671)
- the compound promotes the reaction [[AHR protein binds to ARNT protein] which results in increased expression of CYP1A1 mRNA] (PMID 11768231)
- the compound promotes the reaction [AHR protein binds to CCL1 promoter] (PMID 16679317)
- the compound promotes the reaction [AHR protein binds to CYP1A1 promoter] (PMID 16972788, 22837390)
- the compound promotes the reaction [AHR protein binds to NCF1 promoter] (PMID 19559082)
- the compound promotes the reaction [AHR protein binds to SUV39H1 promoter] (PMID 32062438)
- the compound promotes the reaction [AHR protein binds to TARDBP promoter] (PMID 28476168)
- the compound promotes the reaction [[AHR protein binds to UGT1A1 enhancer] which results in increased expression of UGT1A1 mRNA] (PMID 12566446)
- the compound promotes the reaction [[AHR protein co-treated with ARNT protein] results in increased expression of SLC13A5 mRNA] (PMID 26303333)
- the compound promotes the reaction [AHR protein results in increased expression of CCL5 protein] (PMID 12200463)
- the compound promotes the reaction [AHR protein results in increased expression of CYP1A1 mRNA] (PMID 21781905)
- the compound promotes the reaction [[sodium arsenite results in increased abundance of Arsenic] which affects the localization of AHR protein] (PMID 32062438)
- [the compound results in increased activity of AHR protein] promotes the reaction [AHR protein binds to CYP1A1 promoter] (PMID 10496959)
- [the compound results in increased activity of AHR protein] which results in increased expression of CYP1A1 mRNA (PMID 14993811)
- [the compound results in increased activity of AHR protein] which results in increased expression of IL1B mRNA (PMID 14993811)
- the compound results in increased activity of and affects the localization of AHR protein (PMID 19202560, 21316925)
- [the compound results in increased activity of and affects the localization of AHR protein] which results in increased expression of CYP1A1 mRNA (PMID 21316925)
- [the compound results in increased activity of and affects the localization of AHR protein] which results in increased expression of CYP1A1 protein (PMID 21316925)
- the compound results in increased expression of and affects the localization of AHR protein (PMID 33393179)
- [Cadmium Chloride co-treated with the compound co-treated with lead acetate] results in increased activity of AHR protein (PMID 29502740)
- [Cadmium Chloride co-treated with the compound] results in increased activity of AHR protein (PMID 29502740)
- chrysoeriol inhibits the reaction [the compound binds to AHR protein] (PMID 20553787)
- Dasatinib inhibits the reaction [the compound affects the localization of AHR protein] (PMID 29545172, 33393179)
- Dexamethasone inhibits the reaction [the compound results in increased expression of AHR mRNA] (PMID 19463884)
- [Docosahexaenoic Acids co-treated with the compound] results in increased expression of AHR protein (PMID 25956473)
- [fluoranthene co-treated with the compound] results in increased activity of AHR protein (PMID 17665671)
- IL6 protein affects the reaction [[AHR protein affects the susceptibility to the compound] which affects the phosphorylation of STAT3 protein] (PMID 31748929)
- kaempferol inhibits the reaction [the compound results in increased activity of AHR protein] (PMID 19794518)
- [lead acetate co-treated with the compound] results in increased activity of AHR protein (PMID 29502740)
- naphthalene inhibits the reaction [the compound results in increased activity of AHR protein] (PMID 29502740)
- NR1I2 protein inhibits the reaction [the compound results in increased expression of AHR mRNA] (PMID 28428138)
- NR1I2 protein inhibits the reaction [[Rifampin co-treated with the compound] results in increased expression of AHR mRNA] (PMID 28428138)
- [phenanthrene co-treated with naphthalene] inhibits the reaction [the compound results in increased activity of AHR protein] (PMID 29502740)
- phenanthrene inhibits the reaction [the compound results in increased activity of AHR protein] (PMID 29502740)
- pinocembrin inhibits the reaction [the compound results in increased expression of AHR mRNA] (PMID 33393179)
- pinocembrin inhibits the reaction [the compound results in increased expression of AHR protein] (PMID 33393179)
- [PTGES3 protein results in increased degradation of and results in decreased expression of AHR protein] which results in decreased susceptibility to the compound (PMID 30204910)
- [pyrene co-treated with the compound] results in increased activity of AHR protein (PMID 17665671)
- [pyrene co-treated with the compound] results in increased expression of AHR mRNA (PMID 33249052)
- [pyrene co-treated with naphthalene] inhibits the reaction [the compound results in increased activity of AHR protein] (PMID 29502740)
- [pyrene co-treated with phenanthrene] inhibits the reaction [the compound results in increased activity of AHR protein] (PMID 29502740)
- Resveratrol inhibits the reaction [the compound affects the localization of AHR protein] (PMID 33421718)
- Resveratrol inhibits the reaction [the compound binds to AHR protein] (PMID 10496959)
- Resveratrol inhibits the reaction [[the compound results in increased activity of AHR protein] promotes the reaction [AHR protein binds to CYP1A1 promoter]] (PMID 10496959)
- [Rifampin co-treated with the compound] results in increased expression of AHR mRNA (PMID 28428138)
- [sodium arsenite co-treated with the compound co-treated with Cadmium Chloride] results in increased activity of AHR protein (PMID 29502740)
- [sodium arsenite co-treated with the compound co-treated with lead acetate] results in increased activity of AHR protein (PMID 29502740)
- [sodium arsenite co-treated with the compound] results in increased activity of AHR protein (PMID 29502740)
- [sodium arsenite results in increased abundance of Arsenic] promotes the reaction [the compound affects the localization of AHR protein] (PMID 32062438)
- [sodium arsenite results in increased abundance of Arsenic] promotes the reaction [the compound promotes the reaction [AHR protein binds to SUV39H1 promoter]] (PMID 32062438)
- sulforaphane inhibits the reaction [the compound affects the localization of AHR protein] (PMID 19202560)
- U 0126 affects the reaction [the compound affects the localization of AHR protein] (PMID 29545172)
- Quercetin inhibits the reaction [the compound results in decreased expression of AHRR mRNA] (PMID 21256954)
- [the compound co-treated with 1,2,5,6-dibenzanthracene] affects the expression of AKR1B1 mRNA (PMID 17690111)
- [the compound co-treated with benzo(b)fluoranthene] affects the expression of AKR1B1 mRNA (PMID 17690111)
- [the compound co-treated with fluoranthene] affects the expression of AKR1B1 mRNA (PMID 17690111)
- AKR1C1 protein affects the susceptibility to the compound (PMID 19800895)
- AKR1C1 protein affects the susceptibility to [the compound co-treated with methylparaoxon] (PMID 19800895)
- AKR1C1 protein affects the susceptibility to [the compound co-treated with Methyl Parathion] (PMID 19800895)
- the compound promotes the reaction [Methyl Parathion results in increased activity of AKR1C1 protein] (PMID 19800895)
- [Butyric Acid co-treated with the compound] results in increased expression of AKR1C1 mRNA (PMID 30439556)
- Methyl Parathion promotes the reaction [the compound results in increased expression of AKR1C1 mRNA] (PMID 19800895)
- [Particulate Matter co-treated with the compound] results in increased expression of AKR1C1 mRNA (PMID 17612574)
- [Vehicle Emissions co-treated with the compound] results in increased expression of AKR1C1 mRNA (PMID 17612574)
- AKR1C2 protein affects the susceptibility to the compound (PMID 19800895)
- AKR1C2 protein affects the susceptibility to [the compound co-treated with methylparaoxon] (PMID 19800895)
- AKR1C2 protein affects the susceptibility to [the compound co-treated with Methyl Parathion] (PMID 19800895)
- the compound promotes the reaction [Methyl Parathion results in increased activity of AKR1C2 protein] (PMID 19800895)
- Methyl Parathion promotes the reaction [the compound results in increased expression of AKR1C2 mRNA] (PMID 19800895)
- [Particulate Matter co-treated with the compound] results in increased expression of AKR1C2 mRNA (PMID 17612574)
- [Vehicle Emissions co-treated with the compound] results in increased expression of AKR1C2 mRNA (PMID 17612574)
- the compound promotes the reaction [Butyric Acid results in increased expression of AKR1C3 mRNA] (PMID 30439556)
- [Butyric Acid co-treated with the compound] results in increased expression of AKR1C3 mRNA (PMID 30439556)
- Butyric Acid inhibits the reaction [the compound results in increased expression of AKR1C3 mRNA] (PMID 30439556)
- Butyric Acid promotes the reaction [the compound results in increased expression of AKR1C3 mRNA] (PMID 30439556)
- [Particulate Matter co-treated with the compound] results in increased expression of AKR1C3 mRNA (PMID 17612574)
- [Vehicle Emissions co-treated with the compound] results in increased expression of AKR1C3 mRNA (PMID 17612574)
- [2-(4-morpholinyl)-8-phenyl-4H-1-benzopyran-4-one co-treated with the compound] results in decreased phosphorylation of AKT1 protein (PMID 30726812)
- AKT1 protein modified form inhibits the reaction [Wortmannin inhibits the reaction [[[ABT-737 co-treated with the compound] co-treated with [sodium arsenite results in increased abundance of Arsenic]] results in decreased cleavage of CASP3 protein]] (PMID 32802178)
- AKT1 protein modified form inhibits the reaction [Wortmannin inhibits the reaction [[[ABT-737 co-treated with the compound] co-treated with [sodium arsenite results in increased abundance of Arsenic]] results in decreased cleavage of PARP1 protein]] (PMID 32802178)
- AKT1 protein modified form inhibits the reaction [Wortmannin inhibits the reaction [[[sodium arsenite results in increased abundance of Arsenic] which co-treated with the compound] results in increased expression of MCL1 protein]] (PMID 32802178)
- the compound inhibits the reaction [IGF1 protein results in increased phosphorylation of AKT1 protein] (PMID 30726812)
- the compound promotes the reaction [[sodium arsenite results in increased abundance of Arsenic] which results in increased phosphorylation of AKT1 protein] (PMID 32062438)
- MK 2206 inhibits the reaction [the compound results in increased phosphorylation of AKT1 protein] (PMID 24685774)
- SOCS3 protein inhibits the reaction [the compound promotes the reaction [[sodium arsenite results in increased abundance of Arsenic] which results in increased phosphorylation of AKT1 protein]] (PMID 32062438)
- [[sodium arsenite results in increased abundance of Arsenic] which co-treated with the compound] results in increased phosphorylation of AKT1 protein (PMID 32802178)
- Wortmannin inhibits the reaction [[[sodium arsenite results in increased abundance of Arsenic] which co-treated with the compound] results in increased phosphorylation of AKT1 protein] (PMID 32802178)
- the compound promotes the reaction [Butyric Acid results in increased expression of ALDH1A1 mRNA] (PMID 30439556)
- PARG affects the reaction [the compound results in increased expression of ALDH1A3 protein] (PMID 25628927)
- cobaltous chloride inhibits the reaction [the compound results in increased expression of ALDH3A1 mRNA] (PMID 14645679)
- Deferoxamine inhibits the reaction [the compound results in increased expression of ALDH3A1 mRNA] (PMID 14645679)
- nickel chloride inhibits the reaction [the compound results in increased expression of ALDH3A1 mRNA] (PMID 14645679)
- Oxygen deficiency inhibits the reaction [the compound results in increased expression of ALDH3A1 mRNA] (PMID 14645679)
- [Soot co-treated with the compound] results in decreased expression of ALDH9A1 protein modified form (PMID 24464499)
- [the compound co-treated with 1,2,5,6-dibenzanthracene] affects the expression of ALDOB mRNA (PMID 17690111)
- [the compound co-treated with 1-methylphenanthrene] affects the expression of ALDOB mRNA (PMID 17690111)
- [the compound co-treated with benzo(b)fluoranthene] affects the expression of ALDOB mRNA (PMID 17690111)
- [the compound co-treated with dibenzo(a,l)pyrene] affects the expression of ALDOB mRNA (PMID 17690111)
- [the compound co-treated with fluoranthene] affects the expression of ALDOB mRNA (PMID 17690111)
- the compound promotes the reaction [Calcitriol results in increased expression of ALOX5 mRNA] (PMID 19244278)
- [the compound co-treated with 1,2,5,6-dibenzanthracene] affects the expression of AMACR mRNA (PMID 17690111)
- [the compound co-treated with 1-methylphenanthrene] affects the expression of AMACR mRNA (PMID 17690111)
- [the compound co-treated with dibenzo(a,l)pyrene] affects the expression of AMACR mRNA (PMID 17690111)
- [the compound co-treated with 1,2,5,6-dibenzanthracene] affects the expression of APOC3 mRNA (PMID 17690111)
- [the compound co-treated with 1-methylphenanthrene] affects the expression of APOC3 mRNA (PMID 17690111)
- [the compound co-treated with benzo(b)fluoranthene] affects the expression of APOC3 mRNA (PMID 17690111)
- [the compound co-treated with dibenzo(a,l)pyrene] affects the expression of APOC3 mRNA (PMID 17690111)
- [the compound co-treated with fluoranthene] affects the expression of APOC3 mRNA (PMID 17690111)
- 2,4,3',5'-tetramethoxystilbene inhibits the reaction [the compound results in decreased expression of AR protein] (PMID 15041469)
- alpha-naphthoflavone inhibits the reaction [the compound results in decreased expression of AR protein] (PMID 15041469)
- AR protein promotes the reaction [the compound results in decreased expression of CYP1B1 mRNA] (PMID 15041469)
- the compound binds to and results in decreased activity of AR protein (PMID 10771140)
- the compound inhibits the reaction [Androgens results in increased activity of AR protein] (PMID 28377212)
- the compound inhibits the reaction [Dihydrotestosterone results in increased activity of AR protein] (PMID 26022396, 28728110)
- the compound inhibits the reaction [Metribolone binds to and results in increased activity of AR protein] (PMID 15589981)
- the compound inhibits the reaction [Metribolone results in increased activity of AR protein] (PMID 18324785)
- the compound inhibits the reaction [Testosterone results in increased expression of AR protein] (PMID 15041469)
- the compound metabolite inhibits the reaction [Metribolone binds to and results in increased activity of AR protein] (PMID 15589981)
- Methionine inhibits the reaction [the compound results in increased expression of ARG1 protein] (PMID 22138271)
- Methionine inhibits the reaction [the compound results in increased expression of ARHGDIA protein] (PMID 22138271)
- [the compound co-treated with 4-(N-methyl-N-nitrosamino)-1-(3-pyridyl)-1-butanone] results in decreased expression of ARID4B mRNA (PMID 20146248)
- chlorophyllin inhibits the reaction [the compound results in increased expression of ARL17A mRNA] (PMID 19152381)
- ARNT protein affects the reaction [the compound results in increased phosphorylation of H2AX protein] (PMID 28882572)
- ARNT protein affects the reaction [BRCA1 protein affects the susceptibility to the compound] (PMID 21507987)
- ARNT protein affects the susceptibility to the compound (PMID 28882572)
- the compound inhibits the reaction [cobaltous chloride promotes the reaction [HIF1A protein binds to ARNT protein]] (PMID 20228066)
- the compound promotes the reaction [ARNT protein binds to CYP1A1 promoter] (PMID 16972788)
- the compound promotes the reaction [ARNT protein binds to NFE2L2 promoter] (PMID 21507987)
- the compound promotes the reaction [ARNT protein binds to UGT1A1 promoter] (PMID 21507987)
- the compound promotes the reaction [ARNT protein binds to UGT1A9 promoter] (PMID 21507987)
- BRCA1 protein affects the reaction [the compound promotes the reaction [ARNT protein binds to NFE2L2 promoter]] (PMID 21507987)
- BRCA1 protein affects the reaction [the compound promotes the reaction [ARNT protein binds to UGT1A1 promoter]] (PMID 21507987)
- BRCA1 protein affects the reaction [the compound promotes the reaction [ARNT protein binds to UGT1A9 promoter]] (PMID 21507987)
- Quercetin promotes the reaction [the compound results in decreased expression of ARNT mRNA] (PMID 21256954)
- [the compound co-treated with 1,2,5,6-dibenzanthracene] affects the expression of ATF3 mRNA (PMID 17690111)
- [the compound co-treated with benzo(b)fluoranthene] affects the expression of ATF3 mRNA (PMID 17690111)
- [the compound co-treated with dibenzo(a,l)pyrene] results in increased expression of ATF3 mRNA (PMID 17690111)
- [4-(N-methyl-N-nitrosamino)-1-(3-pyridyl)-1-butanone co-treated with the compound] results in increased expression of ATM mRNA (PMID 21882252)
- ATM protein affects the susceptibility to the compound (PMID 22382310)
- the compound results in increased phosphorylation of and affects the localization of ATM protein (PMID 28461126)
- Catechin inhibits the reaction [[4-(N-methyl-N-nitrosamino)-1-(3-pyridyl)-1-butanone co-treated with the compound] results in increased expression of ATM mRNA] (PMID 21882252)
- PARG affects the reaction [the compound results in increased expression of ATM mRNA] (PMID 22266578)
- PARG affects the reaction [the compound results in increased expression of ATM protein] (PMID 22266578)

Compound: Benzo(a)pyrene (MeSH D001564)
